A KEGG ortholog group

[Functional classification]
- KEGG Orthology (KO) > Not Included in Pathway or Brite > Unclassified: metabolism > Enzymes with EC numbers
- Enzymes > 4. Lyases > 4.3  Carbon-nitrogen lyases > 4.3.1  Ammonia-lyases > 4.3.1.16  this ortholog

This ortholog is threo-3-hydroxy-L-aspartate ammonia-lyase.
KEGG ortholog K22589
Symbol: thadh
EC: 4.3.1.16

[Genes in model organisms]
- Saccharomyces cerevisiae (budding yeast): SRY1
- Pseudomonas aeruginosa PAO1: PA2683

[Cross-references]
- COG: COG1171
- GO: 0030848

[References]
- Wada M et al. Purification and characterization of a novel enzyme, L-threo-3-hydroxyaspartate dehydratase, from Pseudomonas sp. T62. FEMS Microbiol Lett 179:147-51 (1999) doi:10.1111/j.1574-6968.1999.tb08720.x
